ARHGAP24: pathway-derived functional interactions
Reactome functional interaction network. Organism: Homo sapiens.

ARHGAP24 is acted on by [expression control] CEBPB, JUN, NANOG, SPI1, TCF12, YY1.